3-methylbutanol-cysteinylglycine (cpd32917) in ModelSEED biochemistry

formula C10H20N2O4S, charge 0, mass 264.339; SMILES CC(C)(CCO)SC[C@H]([NH3+])C(=O)NCC(=O)[O-]; InChIKey VKNYIUAACZKZDC-ZETCQYMHSA-N

Synonyms: S-(3-methylbutan-3-yl)-L-cysteinylglycine

MetaCyc CPD-21345

Formed in:
- H2O + 3-(glutathion-S-yl)-(3-methyl)butanol <=> L-Glutamate + 3-methylbutanol-cysteinylglycine (rxn44226)
Consumed in:
- H2O + 3-methylbutanol-cysteinylglycine <=> Glycine + S-(4-hydroxy-1-methylpentanyl)-L-cysteine (rxn42473)